Automatic matches of the figure's words to Drosophila melanogaster gene names (unchecked): longevity, tor, mTor, Akt, p53, foxo

Caption: Activity reduction of Dmp53 in the Drosophila insulin-producing cells leads to down regulation of dILP2 abundance by unknown mechanisms. Dmp53 activity can be reduced through deacetylation by dSir2, the activity of which is increased under CR/DR conditions. How dSir2 activity is increased by CR/DR is unclear, but it may be that the reduction of specific nutrient components, particularly essential amino acids (EAA), underlies the CR/DR effects.Reduced Dmp53 activity inhibits PI3K and Akt activity in the fly fat body. As a consequence, dFoxo is predominantly nuclear to control transcription, but this event does not control life span. The longevity response is transmitted through inhibition of the TOR pathway and the translational inhibitor 4E-BP. dFoxo may modify the overall magnitude of the 4E-BP response and provide feedback regulation of dILPs (the signaling events underlying CR/DR are in red).This model may also apply to mammalian systems, in which the relevant tissues and signaling pathways are conserved.
Paper: Dominant-negative Dmp53 extends life span through the dTOR pathway in D. melanogaster. Johannes H. Bauer, et al. Mech Ageing Dev. ;131(3):193-201. PMC2988653, F5
Pathway figure: Dominant-negative Dmp53 extends life span through the dTOR pathway
